Inhibition of iNOS, hepatotoxicity, and regenerative proliferation leading to liver tumors
Adverse outcome pathway 32, AOP-Wiki

Abstract:
Thiamethoxam is a neonicotinoid insecticide that has been extensively tested in animal models for short- and long-term toxicological effects. An increased incidence of liver tumors was seen in male and female Tif:MAGf mice when fed in the diet for 18 months at concentrations up to 2500 ppm. It is a mouse liver specific carcinogen and does not induce tumors at any other site in the mouse. There were no increases in cancer incidences either in the liver, or at any other site, in rats fed on diets containing up to 3000 ppm thiamethoxam for two years. Thiamethoxam was not genotoxic when evaluated in a battery of in vitro and in vivo assays.
Thiamethoxam is metabolize to two key metabolites, CGA 322704 and CGA 330050. These metabolites can be further metabolize to CGA 265307. Basic toxicity studies on these metabolites give clues to the critical events involved in its mode of action resulting in hepatacarcinogenesis. These metabolites were given at doses to mimic systemic exposure that would result following a tumorigenic dose of Thiamethoxam. When administered directly in the rodent bioassay (rats and mice), the CGA 322704 and CGA 265307 metabolites did not result in any tumors or any other effect in the liver including altered serum cholesterol, liver toxicity, apoptosis, or increased cell proliferation. However, Metabolite CGA 265307 is very structurally similar with substrates and inhibitors of the nitric oxide synthases. Direct exposure to metabolite CGA 330050 did not result in tumors but did result in the same liver toxicity effects as for thiamethoxam. It is proposed that the metabolites CGA 330050 and CGA 265307 are involved in thiamethoxam’s hepatocarcinogensis.

Events in order:
1. Key event: Production, Critical Metabolites (CGA 330050 and CGA 265307) [cellular level]
2. Key event: Induction, Liver “Dysfunctional” Changes by CGA 330050 [organ level]
3. Key event: Inhibition, Inducible Nitric Oxide Synthase by Metabolite CGA 265307 [cellular level]
4. Key event: Induction, Sustained Hepatotoxicity [individual level]
5. Key event: Induction, Sustained Cell Proliferation [cellular level]
6. Key event: Formation, Liver tumor [individual level]

Causal links:
- Production, Critical Metabolites (CGA 330050 and CGA 265307) leads to Induction, Liver “Dysfunctional” Changes by CGA 330050 (adjacent, evidence high)
- Induction, Liver “Dysfunctional” Changes by CGA 330050 leads to Inhibition, Inducible Nitric Oxide Synthase by Metabolite CGA 265307 (adjacent, evidence high)
- Inhibition, Inducible Nitric Oxide Synthase by Metabolite CGA 265307 leads to Induction, Sustained Hepatotoxicity (adjacent, evidence high)
- Induction, Sustained Hepatotoxicity leads to Induction, Sustained Cell Proliferation (adjacent, evidence high)
- Induction, Sustained Cell Proliferation leads to Formation, Liver tumor (adjacent, evidence high)

Taxa (evidence): mice (high)
Sex: Male (high), Female (high)

Overall assessment:
Consider the following criteria (may include references to KE Relationship pages): 1. concordance of dose-response relationships; 2. temporal concordance among the key events and adverse effect; 3. strength, consistency, and specificity of association of adverse effect and initiating event; 4. biological plausibility, coherence, and consistency of the experimental evidence; 5. alternative mechanisms that logically present themselves and the extent to which they may distract from the postulated AOP. It should be noted that alternative mechanisms of action, if supported, require a separate AOP; 6. uncertainties, inconsistencies and data gaps.
The AOP leading to thiamethoxam-induced hepatocarcinogenesis is a species-, time-, dose-, and metabolite-dependent process.
Dose and Temporal Concordance In a 50-week mouse study with thiamethoxam, the earliest change, within one week, was a marked reduction (by up to 40%) in plasma cholesterol. This was followed 10 weeks later by evidence of liver toxicity including increased single-cell necrosis and increased apoptosis. After 20 weeks there was a significant increase in hepatic cell replication rates. All of these changes persisted from the time they were first observed until the end of the study at 50 weeks. Progression of events was consistently seen in several studies of 10, 20, or 50 weeks duration, with the hallmark indicator being a substantial decrease in plasma cholesterol levels [1]. The time-dependent key events occurs in a dose-response relationship that parallels the dose-related, late-life occurrence of tumors in mouse livers [2] and are only found at the carcinogenic dose (i.e., ≥ 500 ppm).
Three metabolites (i.e., CGA 322704 and CGA 330050 which are further metabolize to CGA 265307) were identified and systematically evaluated for toxicological contribution to the sequence of hepatic effects. Mice and rats both produce CGA322704 as a major blood metabolite, which suggests that this particular metabolite is not an indicator of a species difference. However, CGA322704 does not cause liver tumors in mice nor does it cause any of the hepatic changes seen with thiamethoxam, and is thus considered not to be a part of causative chain of hepatic events. In contrast, CGA265307 and CGA330050 are produced in substantially greater quantity by mice than by rats (up to 140-fold and 15-fold greater, respectively), suggesting that the metabolic pathway through CGA330050 is critical to the AOP. In studies where these metabolites were fed to mice for at least ten weeks, CGA330050 was found to induce the same hepatic effects, and to the same degree, as thiamethoxam. CGA265307 alone induced none of the clinical or histopathological changes seen in the thiamethoxam-treated mice.
Strength, Consistency, Specificity of Association All key events are well-defined measured effects with dose response and temporal concordance. The role of specific metabolites and time-dependent progression of hepatic lesions consistently seen including two strains of mice but not in rats. The role of CGA265307 was established by comparing its structural similarity to known inhibitors of inducible nitric oxide synthase (iNOS), by verifying the ability of CGA265307 to inhibit iNOS in vitro, and by assessing the ability of CGA265307 to exacerbate the iNOS-dependent hepatic toxicity of carbon tetrachloride in vivo. Based on structure-activity relationships and in vitro and in vivo experimentation, CGA265307’s role is thought to enhance the relatively mild hepatotoxicity induced by CGA330050, which leads to an increase in cellular death (via necrosis and apoptosis).
Differences in metabolism between mice and rats, the contributory role of specific metabolites, and the time- dependent progression of hepatic lesions were consistently seen in a series of separate studies, including two strains of mice. [3] [4]
Plausibility and Coherence The phenomenon of a non-genotoxic mouse liver specific carcinogen is not uncommon in rodent bioassay studies. [5] Cytotoxicity and consequent regeneration is a well-known and well-documented mode of carcinogenic action for a variety of chemicals and for a variety of tissues including liver in laboratory animals. [6] [7] [8]
Alternative modes of action Genotoxicity, cytohrome P-450 induction, peroxisomal beta oxidation, and oxidative stress were considered experimentally and shown not to be viable.[9]

References:
- ↑ Green, T., Toghill, A., Lee, R., Waechter, F., Weber, E., and Noakes, J. (2005a). Thiamethoxam induced mouse liver tumors and their relevance to humans. Part 1: mode of action studies in the mouse. Toxicol. Sci. 86, 36–47.
- ↑ Green, T., Toghill, A., Lee, R., Waechter, F., Weber, E., and Noakes, J. (2005a). Thiamethoxam induced mouse liver tumors and their relevance to humans. Part 1: mode of action studies in the mouse. Toxicol. Sci. 86, 36–47.
- ↑ Green, T., Toghill, A., Lee, R., Waechter, F., Weber, E., and Noakes, J. (2005a). Thiamethoxam induced mouse liver tumors and their relevance to humans. Part 1: mode of action studies in the mouse. Toxicol. Sci. 86, 36–47.
- ↑ Pastoor, T., Rose, P., Lloyd, S., Peffer, R., and Green T. (2005). Thiamethoxam induced mouse liver tumors and their relevance to humans, Part 3: Weight of evidence evaluation of the human health relevance of thiamethoxam-related mouse liver tumors. Toxicological Sciences 86(1), 56–60.
- ↑ Carmichael, N. G., Enzmann, H., Pate, I., and Waechter, F. (1997). The significance of mouse liver tumor formation for carcinogenic risk assess- ment: Results and conclusions from a survey of ten years of testing. Environ. Health Perspect. 105, 1196–1203.
- ↑ Holsapple, M.P., Pitot, H.C., Cohen, S.H., Boobis, A.R., Klaunig, J.E., Pastoor, T., Dellarco, V.L., and Dragan, Y.P. (2006). Mode of Action in Relevance of Rodent Liver Tumors to Human Cancer Risk. Toxicological Sciences 89(1), 51–56.
- ↑ Bogdanffy, M.S. (2002). Vinyl acetate-induced intracellular acidification: implications for risk assessment. Toxicol Sci. 2002 Apr;66(2):320-6.
- ↑ Meek, M., Bucher, J., Cohen, S., Dellarco, V., Hill, R., Lehman-McKeeman, L., Longfellow, D., Pastoor, T., Seed, J., and Patton, D. (2003). A Framework for human relevance analysis of information on carcinogenic modes of action. Crit. Rev. Toxicol. 33, 591–653.
- ↑ Green, T., Toghill, A., Lee, R., Waechter, F., Weber, E., and Noakes, J. (2005a). Thiamethoxam induced mouse liver tumors and their relevance to humans. Part 1: mode of action studies in the mouse. Toxicol. Sci. 86, 36–47.
Confidence in the AOP
Information from this section should be moved to the Key Event Relationship pages!
The coherence and extent of the database on thiamethoxam and its metabolites clearly demonstrates the mode of action for mouse liver tumorigenesis involving hepatocytotoxicity and regenerative cell proliferation [1] [2] The responses seen with thiamethoxam have been reproduced in studies of 50 and 20 weeks duration, the latter in two strains of mouse. The metabolite studies were internally consistent in that CGA330050 is only formed from thiamethoxam and not from the non-carcinogenic metabolite CGA322704. In all of the studies the key events had logical dose and temporal relationships. The metabolite studies were clear and consistent with the known carcinogenicity profiles of thiamethoxam and CGA322704. Studies on the metabolite CGA265307 and the inhibition of inducible nitric oxide synthase were limited, but showed that CGA265307 inhibits iNOS in vitro and enhances the toxicity of carbon tetrachloride in vivo. It is reasonable to conclude that CGA265307, although not toxic alone, could enhance the hepatotoxicity of metabolite CGA330050. Based on comparative metabolic studies neither rats nor humans would produce sufficient level of the two critical metabolites (CGA 330050 and CGA 265307) to initiate the progression of hepatic key events. As a consequence, it is unlikely that humans would be at risk of developing liver tumors as a result of exposure to thiamethoxam.
Cite error: <ref> tags exist, but no <references/> tag was found